One subsystem of iECUMN_1333, a genome-scale metabolic model of Escherichia coli UMN026: 116 reactions and 74 genes.

1. Silver transport out via proton antiport
   Silver [cytosol] + H+ [extracellular space] -> Silver [extracellular space] + H+ [cytosol]
   Genes: cusC [ECUMN_0662] and cusF [ECUMN_0663] and cusB [ECUMN_0664] and cusA [ECUMN_0665]
   MetaNetX MNXR95620

2. Aerobactin reductase
   2 Aerobactin + FADH2 -> 2 Aerobactin minus Fe3 + FAD + 2 Fe2+ + 2 H+  (cytosol)
   MetaNetX MNXR95924

3. Aerobactin secretion (to periplasm)
   Aerobactin minus Fe3 [cytosol] + H+ [periplasm] -> Aerobactin minus Fe3 [periplasm] + H+ [cytosol]
   MetaNetX MNXR95931

4. Iron (Fe+2) transport out via proton antiport (periplasm)
   Fe2+ [cytosol] + H+ [periplasm] -> Fe2+ [periplasm] + H+ [cytosol]
   Genes: fieF [ECUMN_4443]
   Rhea 29441, 29439; MetaNetX MNXR99506

5. Iron (II) transport via ABC system (periplasm)
   ATP [cytosol] + Fe2+ [periplasm] + H2O [cytosol] -> ADP [cytosol] + Fe2+ [cytosol] + H+ [cytosol] + Phosphate [cytosol]
   Genes: feoB [ECUMN_3868]
   MetaNetX MNXR99504

6. Iron (II) transport in via proton symport (periplasm)
   Fe2+ [periplasm] + H+ [periplasm] -> Fe2+ [cytosol] + H+ [cytosol]
   Genes: mntH [ECUMN_2721]
   Rhea 29579, 29582; MetaNetX MNXR99501

7. Iron (+2) transport in via permease (no H+)
   Fe2+ [periplasm] -> Fe2+ [cytosol]
   Genes: ygiE [ECUMN_3527]
   Rhea 28488, 28487; MetaNetX MNXR99505

8. Ferroxidase, EC 1.16.3.1
   4 Fe2+ + 4 H+ + O2 -> 4 Iron (Fe3+) + 2 H2O  (periplasm)
   Genes: cueO [ECUMN_0120]
   Rhea 11437, 11149; KEGG R00078; MetaNetX MNXR99561

9. Iron (III) transport via ABC system (periplasm to cytoplasm), EC 3.6.3.30
   ATP [cytosol] + Iron (Fe3+) [periplasm] + H2O [cytosol] -> ADP [cytosol] + Iron (Fe3+) [cytosol] + H+ [cytosol] + Phosphate [cytosol]
   Rhea 12335, 12332; MetaNetX MNXR99525

10. Aerobactin reductase
   2 Aerobactin + Reduced FMN -> 2 Aerobactin minus Fe3 + 2 Fe2+ + FMN + 2 H+  (cytosol)
   MetaNetX MNXR95925

11. Aerobactin reductase
   2 Aerobactin + Reduced riboflavin -> 2 Aerobactin minus Fe3 + 2 Fe2+ + 2 H+ + Riboflavin  (cytosol)
   MetaNetX MNXR95926

12. Aerobactin Fe-loading reaction (spontaneous)
   Aerobactin minus Fe3 + Iron (Fe3+) -> Aerobactin  (extracellular space)
   Genes: none (spontaneous)
   MetaNetX MNXR95928

13. Calcium (Ca+2) transport out via proton antiport (periplasm)
   Calcium [cytosol] + H+ [periplasm] -> Calcium [periplasm] + H+ [cytosol]
   Genes: chaA [ECUMN_1515]
   MetaNetX MNXR96437

14. Calcium / sodium antiporter (1:1)
   Calcium [cytosol] + Sodium [periplasm] <-> Calcium [periplasm] + Sodium [cytosol]
   Genes: yrbG [ECUMN_3676]
   Rhea 29258, 29256; MetaNetX MNXR96460

15. Chloride transport out via proton antiport (2:1) (periplasm)
   2 Chloride [periplasm] + H+ [cytosol] -> 2 Chloride [cytosol] + H+ [periplasm]
   Genes: clcA [ECUMN_0152] or clcB [ECUMN_1877]
   Rhea 29569, 29567; MetaNetX MNXR96796

16. Coprogen(Fe(III)) reductase
   2 Coprogen + FADH2 -> 2 Coprogen unloaded (no Fe(III)) + FAD + 2 Fe2+ + 2 H+  (cytosol)
   MetaNetX MNXR96868

17. Coprogen unloaded secretion
   Coprogen unloaded (no Fe(III)) [cytosol] + H+ [periplasm] -> Coprogen unloaded (no Fe(III)) [periplasm] + H+ [cytosol]
   MetaNetX MNXR96872

18. Coprogen unloaded secretion (extracellular)
   Coprogen unloaded (no Fe(III)) [periplasm] + H+ [periplasm] -> Coprogen unloaded (no Fe(III)) [extracellular space] + H+ [cytosol]
   MetaNetX MNXR96871

19. Coprogen Fe-loading reaction (spontaneaous)
   Coprogen unloaded (no Fe(III)) + Iron (Fe3+) -> Coprogen  (extracellular space)
   Genes: none (spontaneous)
   MetaNetX MNXR96874

20. Coprogen(Fe(III)) reductase
   2 Coprogen + Reduced FMN -> 2 Coprogen unloaded (no Fe(III)) + 2 Fe2+ + FMN + 2 H+  (cytosol)
   MetaNetX MNXR96869

21. Coprogen(Fe(III)) reductase
   2 Coprogen + Reduced riboflavin -> 2 Coprogen unloaded (no Fe(III)) + 2 Fe2+ + 2 H+ + Riboflavin  (cytosol)
   MetaNetX MNXR96870

22. Copper (Cu +1) ABC transporter (periplasm), EC 3.6.3.54
   ATP [cytosol] + Cu+ [cytosol] + H2O [cytosol] -> ADP [cytosol] + Cu+ [periplasm] + H+ [cytosol] + Phosphate [cytosol]
   Genes: copA [ECUMN_0523]
   Rhea 25795, 25794; MetaNetX MNXR96949

23. Cuprous Oxidase (Cu+1), EC 1.16.3
   4 Cu+ + 4 H+ + O2 -> 4 Copper + 2 H2O  (periplasm)
   Genes: cueO [ECUMN_0120]
   Rhea 30086, 30085; MetaNetX MNXR96948

24. Copper transport in via permease (no H+)
   Copper [periplasm] -> Copper [cytosol]
   Genes: ygiE [ECUMN_3527]
   Rhea 28705, 28706; MetaNetX MNXR96951

25. Copper (Cu+2) ABC transporter (periplasm), EC 3.6.3.4
   ATP [cytosol] + Copper [cytosol] + H2O [cytosol] -> ADP [cytosol] + Copper [periplasm] + H+ [cytosol] + Phosphate [cytosol]
   Genes: zntA [ECUMN_3931]
   Rhea 10376, 10377; MetaNetX MNXR96950

26. Cyanide sulfurtransferase (periplasmic), EC 2.8.1.1
   Hydrogen cyanide + Thiosulfate -> H+ + Sulfite + Thiocyanate  (periplasm)
   Genes: pspE [ECUMN_1615]
   Rhea 16883, 16884; KEGG R01931; MetaNetX MNXR138187

27. Ferric 2,3-dihydroxybenzoylserine transport via ABC system (periplasm)
   ATP [cytosol] + Ferric 2,3-dihydroxybenzoylserine [periplasm] + H2O [cytosol] -> ADP [cytosol] + Ferric 2,3-dihydroxybenzoylserine [cytosol] + H+ [cytosol] + Phosphate [cytosol]
   Genes: fepB [ECUMN_0686] and fepC [ECUMN_0682] and fepD [ECUMN_0684] and fepG [ECUMN_0683]
   MetaNetX MNXR99511

28. Release of Fe(III) from ferric 2,3-dihydroxybenzoylserine
   Ferric 2,3-dihydroxybenzoylserine -> 2,3-dihydroxybenzoylserine + Iron (Fe3+)  (cytosol)
   MetaNetX MNXR99510

29. Ferric-dicitrate transport via ABC system (periplasm)
   ATP [cytosol] + Fe(III)hydroxamate [periplasm] + H2O [cytosol] -> ADP [cytosol] + Fe(III)hydroxamate [cytosol] + H+ [cytosol] + Phosphate [cytosol]
   Genes: fhuB [ECUMN_0150] and fhuC [ECUMN_0148] and fhuD [ECUMN_0149]
   MetaNetX MNXR99519

30. Fe(III)hydroxamate reductase
   FADH2 + 2 Fe(III)hydroxamate -> FAD + 2 Fe2+ + 2 Fe(III)hydoxamate, unloaded + 2 H+  (cytosol)
   MetaNetX MNXR99514

31. Fe(III)hydroxamate unloaded secretion
   Fe(III)hydoxamate, unloaded [cytosol] + H+ [periplasm] -> Fe(III)hydoxamate, unloaded [periplasm] + H+ [cytosol]
   MetaNetX MNXR99517

32. Fe(III)hydroxamate unloaded secretion (extracellular)
   Fe(III)hydoxamate, unloaded [periplasm] + H+ [periplasm] -> Fe(III)hydoxamate, unloaded [extracellular space] + H+ [cytosol]
   MetaNetX MNXR99518

33. Fe(III) hydroxamate Fe-loading reaction (spontaneaous)
   Iron (Fe3+) + Fe(III)hydoxamate, unloaded -> Fe(III)hydroxamate  (extracellular space)
   Genes: none (spontaneous)
   MetaNetX MNXR99520

34. Fe(III)hydroxamate reductase
   2 Fe(III)hydroxamate + Reduced FMN -> 2 Fe2+ + 2 Fe(III)hydoxamate, unloaded + FMN + 2 H+  (cytosol)
   MetaNetX MNXR99515

35. Fe(III)hydroxamate reductase
   2 Fe(III)hydroxamate + Reduced riboflavin -> 2 Fe2+ + 2 Fe(III)hydoxamate, unloaded + 2 H+ + Riboflavin  (cytosol)
   MetaNetX MNXR99516

36. Ferrichrome transport via ABC system (periplasm), EC 3.6.3.34
   ATP [cytosol] + Ferrichrome [periplasm] + H2O [cytosol] -> ADP [cytosol] + Ferrichrome [cytosol] + H+ [cytosol] + Phosphate [cytosol]
   Genes: fhuB [ECUMN_0150] and fhuC [ECUMN_0148] and fhuD [ECUMN_0149]
   MetaNetX MNXR99535

37. Ferrichrome reductase
   FADH2 + 2 Ferrichrome -> FAD + 2 Fe2+ + 2 Ferrichrome minus Fe(III) + 2 H+  (cytosol)
   MetaNetX MNXR99530

38. Ferrichrome (minus Fe) secretion (to periplasm)
   Ferrichrome minus Fe(III) [cytosol] + H+ [periplasm] -> Ferrichrome minus Fe(III) [periplasm] + H+ [cytosol]
   MetaNetX MNXR99534

39. Ferrichrome (minus Fe) secretion (to extracellular)
   Ferrichrome minus Fe(III) [periplasm] + H+ [periplasm] -> Ferrichrome minus Fe(III) [extracellular space] + H+ [cytosol]
   MetaNetX MNXR99533

40. Ferrichrome Fe(III)-loading reaction (spontaneous)
   Iron (Fe3+) + Ferrichrome minus Fe(III) -> Ferrichrome  (extracellular space)
   Genes: none (spontaneous)
   MetaNetX MNXR99536

41. Ferrichrome reductase
   2 Ferrichrome + Reduced FMN -> 2 Fe2+ + 2 Ferrichrome minus Fe(III) + FMN + 2 H+  (cytosol)
   MetaNetX MNXR99531

42. Ferrichrome reductase
   2 Ferrichrome + Reduced riboflavin -> 2 Fe2+ + 2 Ferrichrome minus Fe(III) + 2 H+ + Riboflavin  (cytosol)
   MetaNetX MNXR99532

43. Fe-enterobactin transport via ABC system (periplasm), EC 3.6.3.34
   ATP [cytosol] + Fe-enterobactin [periplasm] + H2O [cytosol] -> ADP [cytosol] + Fe-enterobactin [cytosol] + H+ [cytosol] + Phosphate [cytosol]
   Genes: fepB [ECUMN_0686] and fepC [ECUMN_0682] and fepD [ECUMN_0684] and fepG [ECUMN_0683]
   MetaNetX MNXR99546

44. Enterochelin Esterase (Fe containing)
   Fe-enterobactin + 3 H2O -> 3 2,3-dihydroxybenzoylserine + Iron (Fe3+) + 3 H+  (cytosol)
   Genes: fes [ECUMN_0678]
   Rhea 30114, 30111; MetaNetX MNXR97935

45. Fe-enterobactin reduction (Fe(III)-unloading)
   FADH2 + 2 Fe-enterobactin -> 2 Enterochelin + FAD + 2 Fe2+ + 2 H+  (cytosol)
   MetaNetX MNXR99543

46. Enterochelin Esterase, EC 3.1.1
   Enterochelin + 3 H2O -> 3 2,3-dihydroxybenzoylserine + 3 H+  (cytosol)
   Genes: fes [ECUMN_0678]
   Rhea 28021, 28019; MetaNetX MNXR97934

47. Enterobactin hydrolase
   Enterochelin + H2O -> 2-3-dihydroxybenzoylserine trimer  (cytosol)
   Genes: fes [ECUMN_0678]
   MetaNetX MNXR97938

48. Fe-enterobactin reduction (Fe(III)-unloading)
   2 Fe-enterobactin + Reduced FMN -> 2 Enterochelin + 2 Fe2+ + FMN + 2 H+  (cytosol)
   MetaNetX MNXR99544

49. Fe-enterobactin reduction (Fe(III)-unloading)
   2 Fe-enterobactin + Reduced riboflavin -> 2 Enterochelin + 2 Fe2+ + 2 H+ + Riboflavin  (cytosol)
   MetaNetX MNXR99545

50. Enterochelin transport (secretion periplasm)
   Enterochelin [periplasm] + H+ [periplasm] -> Enterochelin [extracellular space] + H+ [cytosol]
   Genes: tolC [ECUMN_3520]
   MetaNetX MNXR99548

51. Enterobactin Fe(III) binding (spontaneous)
   Enterochelin + Iron (Fe3+) -> Fe-enterobactin  (extracellular space)
   Genes: none (spontaneous)
   MetaNetX MNXR99547

52. FMNH2-dependent monooxygenase, EC 1.14.14.5
   Reduced FMN + Isethionic acid + O2 -> FMN + Glycolaldehyde + H2O + H+ + Sulfite  (cytosol)
   Genes: ssuD [ECUMN_1131]
   Rhea 29718, 29715; MetaNetX MNXR99485

53. FMNH2-dependent monooxygenase (methanesulfonate), EC 1.14.14.34, 1.14.14.5
   Reduced FMN + Methanesulfonate + O2 -> Formaldehyde + FMN + H2O + H+ + Sulfite  (cytosol)
   Genes: ssuD [ECUMN_1131]
   Rhea 29307, 29309; KEGG R10206; MetaNetX MNXR99487

54. FMNH2-dependent monooxygenase (ethanesulfonate)
   Ethanesulfonate + Reduced FMN + O2 -> Acetaldehyde + FMN + H2O + H+ + Sulfite  (cytosol)
   Genes: ssuD [ECUMN_1131]
   Rhea 29730, 29727; MetaNetX MNXR99489

55. FMNH2-dependent monooxygenase (butanesulfonate), EC 1.14.14.5
   Butanesulfonate + Reduced FMN + O2 -> Butanal + FMN + H2O + H+ + Sulfite  (cytosol)
   Genes: ssuD [ECUMN_1131]
   MetaNetX MNXR99491

56. FMNH2-dependent monooxygenase (sulfoacetate)
   Reduced FMN + O2 + Sulfoacetate -> FMN + Glyoxylate + H2O + H+ + Sulfite  (cytosol)
   Genes: ssuD [ECUMN_1131]
   Rhea 29312, 29311; MetaNetX MNXR99495

57. Iron transport from ferric-dicitrate via ABC system (periplasm)
   ATP [cytosol] + Fe(III)dicitrate [periplasm] + H2O [cytosol] -> ADP [cytosol] + 2 Citrate [cytosol] + Iron (Fe3+) [cytosol] + H+ [cytosol] + Phosphate [cytosol]
   Genes: fecB [ECUMN_4859] and fecC [ECUMN_4858] and fecD [ECUMN_4857] and fecE [ECUMN_4855]
   MetaNetX MNXR99508

58. Ferroxamine transport via ABC system (periplasm)
   ATP [cytosol] + Generic ferrioxamine-Fe-III [periplasm] + H2O [cytosol] -> ADP [cytosol] + Generic ferrioxamine-Fe-III [cytosol] + H+ [cytosol] + Phosphate [cytosol]
   Genes: fhuB [ECUMN_0150] and fhuC [ECUMN_0148] and fhuD [ECUMN_0149]
   MetaNetX MNXR143100

59. Ferroxamine reductase
   FADH2 + 2 Generic ferrioxamine-Fe-III -> FAD + 2 Fe2+ + 2 Ferroxamine minus Fe(3) + 2 H+  (cytosol)
   Genes: fhuF [ECUMN_4990]
   MetaNetX MNXR143097

60. Ferroxamine (minus Fe3) secretion (to periplasm)
   Ferroxamine minus Fe(3) [cytosol] + H+ [periplasm] -> Ferroxamine minus Fe(3) [periplasm] + H+ [cytosol]
   MetaNetX MNXR99555

61. Ferroxamine (minus Fe3) secretion (to extracellular)
   Ferroxamine minus Fe(3) [periplasm] + H+ [periplasm] -> Ferroxamine minus Fe(3) [extracellular space] + H+ [cytosol]
   MetaNetX MNXR99554

62. Ferroxamine Fe3-loading reaction (spontaneous)
   Iron (Fe3+) + Ferroxamine minus Fe(3) -> Generic ferrioxamine-Fe-III  (extracellular space)
   Genes: none (spontaneous)
   MetaNetX MNXR143101

63. Ferroxamine reductase
   2 Generic ferrioxamine-Fe-III + Reduced FMN -> 2 Fe2+ + 2 Ferroxamine minus Fe(3) + FMN + 2 H+  (cytosol)
   Genes: fhuF [ECUMN_4990]
   MetaNetX MNXR143098

64. Ferroxamine reductase
   2 Generic ferrioxamine-Fe-III + Reduced riboflavin -> 2 Fe2+ + 2 Ferroxamine minus Fe(3) + 2 H+ + Riboflavin  (cytosol)
   Genes: fhuF [ECUMN_4990]
   MetaNetX MNXR143099

65. Mercury (Hg+2) ABC transporter (periplasm)
   ATP [cytosol] + H2O [cytosol] + Mercury charged 2 [cytosol] -> ADP [cytosol] + H+ [cytosol] + Mercury charged 2 [periplasm] + Phosphate [cytosol]
   Genes: zntA [ECUMN_3931]
   MetaNetX MNXR100623

66. Mercury (Hg+2) transport out via proton antiport (periplasm)
   H+ [periplasm] + Mercury charged 2 [cytosol] -> H+ [cytosol] + Mercury charged 2 [periplasm]
   Genes: fieF [ECUMN_4443]
   MetaNetX MNXR100624

67. Hydrogen sulfide oxidation
   Hydrogen sulfide + 2 O2 -> 2 H+ + Sulfate  (cytosol)
   MetaNetX MNXR100493

68. Molybdate transport via ABC system (periplasm), EC 3.6.3.29
   ATP [cytosol] + H2O [cytosol] + Molybdate [periplasm] -> ADP [cytosol] + H+ [cytosol] + Molybdate [cytosol] + Phosphate [cytosol]
   Genes: (modA [ECUMN_0848] and modB [ECUMN_0849] and modC [ECUMN_0850]) or (cysA [ECUMN_2743] and cysU [ECUMN_2745] and cysW [ECUMN_2744] and sbp [ECUMN_4445]) or (cysA [ECUMN_2743] and cysP [ECUMN_2746] and cysU [ECUMN_2745] and cysW [ECUMN_2744])
   Rhea 22020, 22023; MetaNetX MNXR101689

69. Sodium transport out via proton antiport (cytoplasm to periplasm)
   H+ [periplasm] + Sodium [cytosol] -> H+ [cytosol] + Sodium [periplasm]
   Genes: cmr [ECUMN_1032] or chaA [ECUMN_1515]
   Rhea 29422, 29420; MetaNetX MNXR101803

70. Nitrious oxide transport (diffusion)
   Nitrous oxide [periplasm] <-> Nitrous oxide [cytosol]
   Genes: none (spontaneous)
   MetaNetX MNXR101797

71. Ammonia reversible transport (periplasm)
   Ammonium [periplasm] <-> Ammonium [cytosol]
   Genes: amtB [ECUMN_0491] (can also be spontaneous)
   Rhea 28749, 28748; MetaNetX MNXR101950

72. Sodium proton antiporter (H:NA is 1.5) (periplasm)
   3 H+ [periplasm] + 2 Sodium [cytosol] -> 3 H+ [cytosol] + 2 Sodium [periplasm]
   Genes: nhaB [ECUMN_1475]
   Rhea 29249, 29250; MetaNetX MNXR101914

73. Sodium proton antiporter (H:NA is 2) (periplasm)
   2 H+ [periplasm] + Sodium [cytosol] -> 2 H+ [cytosol] + Sodium [periplasm]
   Genes: nhaA [ECUMN_0016]
   Rhea 29252, 29251; MetaNetX MNXR101915

74. NO transport (diffusion)
   Nitric oxide [periplasm] <-> Nitric oxide [cytosol]
   Genes: none (spontaneous)
   MetaNetX MNXR101998

75. Magnesium (Mg+2) transport in/out via proton antiport (periplasm)
   2 H+ [cytosol] + Magnesium [periplasm] <-> 2 H+ [periplasm] + Magnesium [cytosol]
   MetaNetX MNXR101508

76. O2 transport via diffusion (periplasm)
   O2 [periplasm] <-> O2 [cytosol]
   Genes: none (spontaneous)
   MetaNetX MNXR102090

77. Magnesium (+2) transport in via diffusion
   Magnesium [periplasm] -> Magnesium [cytosol]
   Genes: corA [ECUMN_4342]
   Rhea 29827, 29828; MetaNetX MNXR101507

78. Magnesium (Mg+2) ABC transporter (ubtake, periplasm), EC 3.6.3.2
   ATP [cytosol] + H2O [cytosol] + Magnesium [periplasm] -> ADP [cytosol] + H+ [cytosol] + Magnesium [cytosol] + Phosphate [cytosol]
   Genes: mgtA [ECUMN_4775]
   Rhea 10261, 10262; MetaNetX MNXR101505

79. Phosphate reversible transport via symport (periplasm)
   H+ [periplasm] + Phosphate [periplasm] <-> H+ [cytosol] + Phosphate [cytosol]
   Genes: pitB [ECUMN_3471]
   Rhea 29939, 29941; MetaNetX MNXR102872

80. Phosphate transport via ABC system (uptake, periplasm), EC 3.6.3.27
   ATP [cytosol] + H2O [cytosol] + Phosphate [periplasm] -> ADP [cytosol] + H+ [cytosol] + 2 Phosphate [cytosol]
   Genes: pstA [ECUMN_4252] and pstB [ECUMN_4251] and pstC [ECUMN_4253] and pstS [ECUMN_4254]
   Rhea 24441, 24442; MetaNetX MNXR102870

81. Selenate transport via proton symport (periplasm)
   2 H+ [periplasm] + Selenate [periplasm] -> 2 H+ [cytosol] + Selenate [cytosol]
   Genes: cysA [ECUMN_2743] and cysP [ECUMN_2746] and cysU [ECUMN_2745] and cysW [ECUMN_2744]
   MetaNetX MNXR104328

82. Sulfate transport via ABC system (periplasm), EC 3.6.3.25
   ATP [cytosol] + H2O [cytosol] + Sulfate [periplasm] -> ADP [cytosol] + H+ [cytosol] + Phosphate [cytosol] + Sulfate [cytosol]
   Genes: (cysA [ECUMN_2743] and cysP [ECUMN_2746] and cysU [ECUMN_2745] and cysW [ECUMN_2744]) or (modA [ECUMN_0848] and modB [ECUMN_0849] and modC [ECUMN_0850]) or (cysA [ECUMN_2743] and cysU [ECUMN_2745] and cysW [ECUMN_2744] and sbp [ECUMN_4445])
   Rhea 10192, 10193; MetaNetX MNXR104655

83. Selenite transport via proton symport (periplasm)
   H+ [periplasm] + Selenite [periplasm] -> H+ [cytosol] + Selenite [cytosol]
   Genes: cysA [ECUMN_2743] and cysP [ECUMN_2746] and cysU [ECUMN_2745] and cysW [ECUMN_2744]
   MetaNetX MNXR104445

84. Selenate glutathione reductase
   4 Reduced glutathione + 2 H+ + Selenite -> Selenodiglutathione + Oxidized glutathione + 3 H2O  (cytosol)
   Rhea 34906, 34903; KEGG R09367; MetaNetX MNXR104318

85. Selenate glutathione reductase II
   Selenodiglutathione + H+ + NADPH -> Glutathiolselenolate + Reduced glutathione + NADP+  (cytosol)
   MetaNetX MNXR104319

86. Selenate glutathione reductase III
   Glutathiolselenolate + NADPH -> Reduced glutathione + NADP+ + Selenide  (cytosol)
   MetaNetX MNXR104320

87. Arsenate reductase, EC 1.20.4.1
   Arsenate + 2 Reduced glutathione -> Arsenite + Oxidized glutathione + H2O  (cytosol)
   Genes: arsC [ECUMN_3993] and grxB [ECUMN_1238]
   MetaNetX MNXR96113

88. SO2 transport via diffusion (periplasm)
   Sulfur dioxide [periplasm] <-> Sulfur dioxide [cytosol]
   Genes: none (spontaneous)
   MetaNetX MNXR104456

89. Sulfate transport in via proton symport (periplasm to cytoplasm)
   H+ [periplasm] + Sulfate [periplasm] -> H+ [cytosol] + Sulfate [cytosol]
   Genes: ychM [ECUMN_1503]
   Rhea 28575, 28574; MetaNetX MNXR104466

90. Thiosulfate transport via ABC system (periplasm), EC 3.6.3.25
   ATP [cytosol] + H2O [cytosol] + Thiosulfate [periplasm] -> ADP [cytosol] + H+ [cytosol] + Phosphate [cytosol] + Thiosulfate [cytosol]
   Genes: (cysA [ECUMN_2743] and cysP [ECUMN_2746] and cysU [ECUMN_2745] and cysW [ECUMN_2744]) or (cysA [ECUMN_2743] and cysU [ECUMN_2745] and cysW [ECUMN_2744] and sbp [ECUMN_4445])
   Rhea 29872, 29873; MetaNetX MNXR104964

91. Tungstate transport via ABC system (periplasm), EC 3.6.3.55
   ATP [cytosol] + H2O [cytosol] + Tungstate [periplasm] -> ADP [cytosol] + H+ [cytosol] + Phosphate [cytosol] + Tungstate [cytosol]
   Genes: modA [ECUMN_0848] and modB [ECUMN_0849] and modC [ECUMN_0850]
   Rhea 35030, 35028; MetaNetX MNXR104978

92. Salmochelin S4 Fe III transport via ABC system periplasm
   ATP [cytosol] + H2O [cytosol] + Salmochelin-S4-Fe-III [periplasm] -> ADP [cytosol] + H+ [cytosol] + Phosphate [cytosol] + Salmochelin-S4-Fe-III [cytosol]
   Genes: fepB [ECUMN_0686] and fepC [ECUMN_0682] and fepD [ECUMN_0684] and fepG [ECUMN_0683]
   MetaNetX MNXR104256

93. Salmochelin S4 Fe III binding spontaneous
   Iron (Fe3+) + Salmochelin-S4 -> Salmochelin-S4-Fe-III  (extracellular space)
   Genes: none (spontaneous)
   MetaNetX MNXR104257

94. Salmochelin s2 Fe III sequestration
   Iron (Fe3+) + Salmochelin-S2 -> Salmochelin-S2-Fe-III  (extracellular space)
   Genes: none (spontaneous)
   MetaNetX MNXR104248

95. Salmochelin s2 Fe III transport via ABC system periplasm
   ATP [cytosol] + H2O [cytosol] + Salmochelin-S2-Fe-III [periplasm] -> ADP [cytosol] + H+ [cytosol] + Phosphate [cytosol] + Salmochelin-S2-Fe-III [cytosol]
   Genes: fepB [ECUMN_0686] and fepC [ECUMN_0682] and fepD [ECUMN_0684] and fepG [ECUMN_0683]
   MetaNetX MNXR104247

96. Cadmium (Cd+2) ABC transporter (periplasm), EC 3.6.3.46, 3.6.3.3
   ATP [cytosol] + Cadmium [cytosol] + H2O [cytosol] -> ADP [cytosol] + Cadmium [periplasm] + H+ [cytosol] + Phosphate [cytosol]
   Genes: zntA [ECUMN_3931]
   Rhea 12134, 12135; MetaNetX MNXR96495

97. Cadmium (+2) transport in via permease (no H+)
   Cadmium [periplasm] -> Cadmium [cytosol]
   Genes: ygiE [ECUMN_3527]
   Rhea 28709, 28708; MetaNetX MNXR96499

98. Cadmium (Cd+2) transport out via proton antiport (periplasm)
   Cadmium [cytosol] + H+ [periplasm] -> Cadmium [periplasm] + H+ [cytosol]
   Genes: fieF [ECUMN_4443] or zitB [ECUMN_0836]
   Rhea 28740, 28741; MetaNetX MNXR96497

99. Cobalt (Co+2) ABC transporter (periplasm)
   ATP [cytosol] + Co2+ [cytosol] + H2O [cytosol] -> ADP [cytosol] + Co2+ [periplasm] + H+ [cytosol] + Phosphate [cytosol]
   Genes: zntA [ECUMN_3931]
   Rhea 32782, 32779; MetaNetX MNXR96819

100. Cobalt transport in via permease (no H+)
   Co2+ [periplasm] -> Co2+ [cytosol]
   Genes: ygiE [ECUMN_3527] or corA [ECUMN_4342]
   Rhea 28579, 28580; MetaNetX MNXR96821

101. Cobalt (Co+2) transport out via proton antiport (periplasm)
   Co2+ [cytosol] + H+ [periplasm] -> Co2+ [periplasm] + H+ [cytosol]
   Genes: zitB [ECUMN_0836] or fieF [ECUMN_4443]
   MetaNetX MNXR96820

102. Potassium ABC transporter (periplasm), EC 3.6.3.10, 3.6.3.12
   ATP [cytosol] + H2O [cytosol] + Potassium [periplasm] -> ADP [cytosol] + H+ [cytosol] + Potassium [cytosol] + Phosphate [cytosol]
   Genes: kdpA [ECUMN_0780] and kdpB [ECUMN_0779] and kdpC [ECUMN_0778]
   Rhea 16777, 16778; MetaNetX MNXR100657

103. Potassium transport out via proton antiport (periplasm)
   H+ [periplasm] + Potassium [cytosol] -> H+ [cytosol] + Potassium [periplasm]
   Genes: chaA [ECUMN_1515] or cmr [ECUMN_1032] or kefB [ECUMN_3811] or kefC [ECUMN_0049]
   Rhea 29470, 29467; MetaNetX MNXR100939

104. Potassium transport in via proton symport (periplasm)
   H+ [periplasm] + Potassium [periplasm] -> H+ [cytosol] + Potassium [cytosol]
   Genes: (sapD [ECUMN_1596] and trkA [ECUMN_3763] and trkH [ECUMN_4373]) or kch [ECUMN_1549] or trkD [ECUMN_4277]
   Rhea 28490, 28493; MetaNetX MNXR100951

105. Nickle (Ni+2) ABC transporter (periplasm), EC 3.6.3.24
   ATP [cytosol] + H2O [cytosol] + Nickel [cytosol] -> ADP [cytosol] + H+ [cytosol] + Nickel [periplasm] + Phosphate [cytosol]
   Genes: zntA [ECUMN_3931]
   Rhea 15560, 15559; MetaNetX MNXR101955

106. Nickel (+2) transport in via permease (no H+)
   Nickel [periplasm] -> Nickel [cytosol]
   Genes: corA [ECUMN_4342]
   Rhea 29833, 29831; MetaNetX MNXR101958

107. Nickle (Ni+2) transport out via proton antiport (periplasm)
   H+ [periplasm] + Nickel [cytosol] -> H+ [cytosol] + Nickel [periplasm]
   Genes: fieF [ECUMN_4443] or zitB [ECUMN_0836]
   MetaNetX MNXR101956

108. Nickel transport via ABC system (uptake, periplasm), EC 3.6.3.24
   ATP [cytosol] + H2O [cytosol] + Nickel [periplasm] -> ADP [cytosol] + H+ [cytosol] + Nickel [cytosol] + Phosphate [cytosol]
   Genes: (nikA [ECUMN_3957] and nikB [ECUMN_3958] and nikC [ECUMN_3959] and nikD [ECUMN_3960] and nikE [ECUMN_3961]) or mgtA [ECUMN_4775]
   Rhea 15557, 15558; MetaNetX MNXR101959

109. Nitrite transport in via proton symport, reversible (periplasm)
   H+ [periplasm] + Nitrite [periplasm] <-> H+ [cytosol] + Nitrite [cytosol]
   Genes: nirC [ECUMN_3830] or narK [ECUMN_1522]
   MetaNetX MNXR101984

110. Nitrate transport in via nitrite antiport (periplasm)
   Nitrite [cytosol] + Nitrate [periplasm] -> Nitrite [periplasm] + Nitrate [cytosol]
   Genes: narK [ECUMN_1522]
   Rhea 28746, 28743; MetaNetX MNXR101995

111. Manganese (Mn+2) transport out via proton antiport (periplasm)
   H+ [periplasm] + Manganese [cytosol] -> H+ [cytosol] + Manganese [periplasm]
   Genes: fieF [ECUMN_4443] or zitB [ECUMN_0836]
   MetaNetX MNXR101669

112. Manganese transport in via permease (no H+)
   Manganese [periplasm] -> Manganese [cytosol]
   Genes: ygiE [ECUMN_3527]
   Rhea 28702, 28699; MetaNetX MNXR101670

113. Zinc (Zn+2) ABC transporter, efflux (periplasm), EC 3.6.3.5
   ATP [cytosol] + H2O [cytosol] + Zinc [cytosol] -> ADP [cytosol] + H+ [cytosol] + Phosphate [cytosol] + Zinc [periplasm]
   Genes: zntA [ECUMN_3931]
   Rhea 20622, 20624; MetaNetX MNXR105277

114. Zinc transport in via permease (no H+)
   Zinc [periplasm] -> Zinc [cytosol]
   Genes: ygiE [ECUMN_3527]
   Rhea 29353, 29351; MetaNetX MNXR105280

115. Zinc (Zn+2) transport out via proton antiport (periplasm)
   H+ [periplasm] + Zinc [cytosol] -> H+ [cytosol] + Zinc [periplasm]
   Genes: fieF [ECUMN_4443] or zitB [ECUMN_0836]
   Rhea 28842, 28840; MetaNetX MNXR105278

116. Zinc (Zn+2) transport via ABC system (periplasm), EC 3.6.3.5
   ATP [cytosol] + H2O [cytosol] + Zinc [periplasm] -> ADP [cytosol] + H+ [cytosol] + Phosphate [cytosol] + Zinc [cytosol]
   Genes: znuA [ECUMN_2155] and znuB [ECUMN_2157] and znuC [ECUMN_2156]
   Rhea 29796, 29798; MetaNetX MNXR105281

Subsystem: Inorganic Ion Transport and Metabolism